Interaction of HBV and TLR2/4
Toll-like receptor (TLR)-mediated innate immune responses in the control of hepatitis B virus (HBV) infection. Ejuan Zhang, et al. Med Microbiol Immunol. 2015;204:11-20. PMC4305100, F3

Interaction of HBV and TLR2/4. TLR2/4 activation in hepatocytes inhibits HBV replication in an IFN-independent manner but requires the participation of intracellular signaling pathways like MAPK pathway. TLR4 stimulation in KCs leads to the production of IFN-β and an unknown antiviral effector which inhibits HBV replication in hepatocytes. HBV downregulates TLR2/4 expression during chronic HBV infection. HBsAg and HBeAg are able to block TLR2 signaling at different steps, preventing the production of pro-inflammatory cytokines

Candidate Homo sapiens genes, from OCR of the figure and alias matching: TLR2, IRAK4, IRAK1, MYD88, TRAF6, IRAK2
Candidate Mus musculus genes, from OCR of the figure and alias matching: Tlr2, Irak4, Irak1, Myd88, Traf6, Irak2
